Organism: Homo sapiens
Source: UniProt family, family

Members (8):
ENTPD1, ENTPD2, ENTPD3, ENTPD4, ENTPD5, ENTPD6, ENTPD7, ENTPD8

Category: GDA1/CD39 NTPase